Regulon: LldR regulon
Organism: Magnetospirillum magneticum AMB-1
Source: RegPrecise 3
Regulator type: Transcription factor
Regulation mode: repressor
Size: 6 genes in 3 operons
Method: comparative genomics reconstruction; positions are relative to the first gene's start codon
Biological process: Lactate utilization
Effector: L-lactate
Regulator family: GntR/Others
Regulator locus tag: amb0238
Regulog: LldR - Rhodospirillales

Regulated operons:
- lldE-lldF-lldG-dld. Site: TTGGCAAAATAATTTTACCAC at -50 (score 5.8). Genes: lldE (amb4129): L-lactate dehydrogenase, Fe-S oxidoreductase subunit LldE; lldF (amb4130): L-lactate dehydrogenase, Iron-sulfur cluster-binding subunit LldF; lldG (amb4131): L-lactate dehydrogenase, subunit LldG; dld (amb4132): D-lactate dehydrogenase.
- lldP. Site: GTGGTAAAATTATTTTGCCAA at -197 (score 6.3). Genes: lldP (amb4128): L-lactate permease.
- lldR. Site: CTGGATAAAACTTTTTACCAC at -118 (score 4.3). Genes: lldR (amb0238): Lactate-responsive regulator LldR, GntR family.
